Enzyme: D-glutamate cyclase
EC 4.2.1.48
Class: Lyases > Carbon-oxygen lyases > Hydro-lyases
Systematic name: D-glutamate hydro-lyase (cyclizing; 5-oxo-D-proline-forming)
Also called: D-glutamate hydro-lyase (cyclizing)

[Reaction]
D-glutamate = 5-oxo-D-proline + H2O

[Reactions in KEGG]
D-Glutamate <=> 5-Oxo-D-proline + H2O (R01583)

[Substrates]
D-glutamate

[Products]
5-oxo-D-proline; H2O

[Pathways]
D-Amino acid metabolism (map00470)
Metabolic pathways (map01100)

[Comment]
Also acts on various derivatives of D-glutamate.

[Orthologs]
D-glutamate cyclase (DGLUCY, K22210): human DGLUCY

[History]
EC 4.2.1.48 created 1972

[References]
MEISTER A et al. THE OPTICALLY-SPECIFIC  ENZYMATIC CYCLIZATION OF D-GLUTAMATE. Biochem Z 338:217-29 (1963) PMID:14087295
